Pathway figure: Upregulation and downregulation of active factors, mRNA, and signaling pathways during the ulcer healing process
Paper: Mesenchymal Stem Cell-Derived Exosomes Hold Promise in the Treatment of Diabetic Foot Ulcers. Hui Wang, et al. Int J Nanomedicine. 2025;20(NA). PMC12065540, F4
Possible Homo sapiens genes, matched automatically to the figure's text: H19, PKNOX1, PTEN, SMAD3, MIR211, MIR126, GPX4, BAX, DMBT1, SIRT1, MIR221, TIMP1

Caption: The upregulation and downregulation of active factors, mRNA, and signaling pathways during the ulcer healing process. This figure illustrates the regulatory effects of mesenchymal stem cell-derived exosomes (MSC-Exo) on wound healing, focusing on inflammation, cell proliferation/migration, angiogenesis, and matrix remodeling. The figure depicts the promotion of wound healing by upregulating or inhibiting certain key signaling pathways and molecular mediators
